Map of selected p53 pathway-associated genes that harbor known or potential functional SNPs (octagon-shaped boxes) and their closely interacting genes (rectangular boxes)
Single-nucleotide Polymorphisms in the p53 Signaling Pathway. Lukasz F. Grochola, et al. Cold Spring Harb Perspect Biol. 2010 May;2(5):a001032. PMC2857176, Figure 3

Map of selected p53 pathway-associated genes that harbor known or potential functional SNPs (octagon-shaped boxes) and their closely interacting genes (rectangular boxes). The map depicts genes involved in the core regulation of p53 (light red boxes), the DNA-damage response (yellow), the extrinsic apoptotic response (green), the cell-cycle (turquoise) and oncogenic signaling (dark blue). The arrows (↓) show downstream activation and the inhibitory interactions are delineated by T-shaped (⊥) ends. A network map representing the p53 pathway is illustrated in the distant background.

Possible Homo sapiens genes, matched automatically to the figure's text: CASP7, FAS, TP73, ATM, TP53, MDM2, MDM4, CDK2, CDK4, MYC
